Pathway: methylglyoxal degradation
Organism: Cyanothece sp. (strain PCC 7425 / ATCC 29141)

Class: Secondary metabolite metabolism

Sub-pathway: (R)-lactate from methylglyoxal
Step 2 of 2: Hydroxyacylglutathione hydrolase, gene gloB (Cyan7425_1235), UniProt B8HMJ9, EC 3.1.2.6
  an S-(2-hydroxyacyl)glutathione + H2O = a 2-hydroxy carboxylate + glutathione + H(+) [RHEA:21864]
  Cofactors: Zn(2+)
  Function: Thiolesterase that catalyzes the hydrolysis of S-D-lactoyl-glutathione to form glutathione and D-lactic acid.
  Evidence for the pathway: by sequence model
